(1,2,5,6-tetrahydropyridin-4-yl)methylphosphinic acid
Rattus norvegicus, Comparative Toxicogenomics Database, MeSH C101879

Interactions in context:
- (1,2,5,6-tetrahydropyridin-4-yl)methylphosphinic acid inhibits the reaction [4-aminocrotonic acid inhibits the reaction [Ammonium Chloride results in increased activity of CASP3 protein]] (PMID 14535961)
- (1,2,5,6-tetrahydropyridin-4-yl)methylphosphinic acid inhibits the reaction [4-aminocrotonic acid inhibits the reaction [Ammonium Chloride results in increased activity of CASP9 protein]] (PMID 14535961)
- (1,2,5,6-tetrahydropyridin-4-yl)methylphosphinic acid inhibits the reaction [4-aminocrotonic acid inhibits the reaction [Ammonium Chloride results in increased cleavage of PARP1 protein]] (PMID 14535961)
